Organism: Bacillus thuringiensis (strain Al Hakam)

Sub-pathway: L-leucine from 3-methyl-2-oxobutanoate
Step 1 of 4: 2-isopropylmalate synthase, gene leuA (BALH_1255), UniProt A0RBL2, EC 2.3.3.13
  3-methyl-2-oxobutanoate + acetyl-CoA + H2O = (2S)-2-isopropylmalate + CoA + H(+) [RHEA:21524]
  Cofactors: Mn(2+)
  Location: Cytoplasm
  Function: Catalyzes the condensation of the acetyl group of acetyl-CoA with 3-methyl-2-oxobutanoate (2-ketoisovalerate) to form 3-carboxy-3-hydroxy-4-methylpentanoate (2-isopropylmalate).
  Evidence for the pathway: by sequence model
Step 2 of 4: 3-isopropylmalate dehydratase large subunit, gene leuC (BALH_1257), UniProt A0RBL4, EC 4.2.1.33
  (2R,3S)-3-isopropylmalate = (2S)-2-isopropylmalate [RHEA:32287]
  Cofactors: [4Fe-4S] cluster
  Evidence for the pathway: by sequence model

Pathway: L-leucine biosynthesis (amino-acid biosynthesis) in Bacillus thuringiensis (strain Al Hakam).
